microRNA: hsa-miR-874-3p
Species: Homo sapiens
Database: miRTarBase
Content: experimentally tested microRNA to target interactions; genes are those of the organism named

Repressed targets with strong evidence (9):
- AQP3 (aquaporin 3 (Gill blood group)): Immunohistochemistry, Luciferase reporter assay, qRT-PCR, Western blot (site GGGUUCCCAGAUAUUCAGGGCAA, GGGUUCCCAGAUAUUCCACCAAA); Luciferase reporter assay, qRT-PCR, Western blot (site GGGUUCCCAGAUAUUCAGGGCAA); PMID 23800944, 24462679
- ASB2 (ankyrin repeat and SOCS box containing 2): Luciferase reporter assay, RNA-seq, qRT-PCR; PMID 33777926
- CDK9 (cyclin dependent kinase 9): Luciferase reporter assay, Western blot (site CUUGCAUCGUGGAGACAGGGCAU, CUUGCAUCGUGGAGACACCCCCU); PMID 25281924
- E2F3 (E2F transcription factor 3): qRT-PCR, Western blot; PMID 26631042
- EGR3 (early growth response 3): Luciferase reporter assay, qRT-PCR, Western blotting; PMID 34038062
- FOXO3 (forkhead box O3): Luciferase reporter assay, Western blotting, Flow cytometry (site AAUAUGCUUAAUACAGGGCAC); PMID 37272921
- HDAC1 (histone deacetylase 1): Flow, Luciferase reporter assay, qRT-PCR, Western blot; PMID 23558898, 33732332
- PIN1 (peptidylprolyl cis/trans isomerase, NIMA-interacting 1): Luciferase reporter assay, qRT-PCR, Western blot; PMID 28076852
- STAT3 (signal transducer and activator of transcription 3): Immunohistochemistry, Luciferase reporter assay, qRT-PCR, Western blot (site UUCAUUCAGUUCAUGCAGGGCAA, UUCAUUCAGUUCAUGCCACCAAA); PMID 25596740

Weak evidence from CLASH, PMID 23622248 (10):
- H4C3 (H4 clustered histone 3)
- HSD17B12 (hydroxysteroid 17-beta dehydrogenase 12)
- CNP (2',3'-cyclic nucleotide 3' phosphodiesterase)
- HNRNPF (heterogeneous nuclear ribonucleoprotein F)
- PARP1 (poly(ADP-ribose) polymerase 1)
- CBX6 (chromobox 6)
- FRMD8 (FERM domain containing 8)
- PLK1 (polo like kinase 1)
- RAB1B (RAB1B, member RAS oncogene family)
- PPP1R8 (protein phosphatase 1 regulatory subunit 8)

Weak evidence from HITS-CLIP, PMID 19536157 (11):
CTC1, CRCP, FAM107A, RGS6, BACE2, MAPT, NDUFV3, PTGS1, CAMKV, APOL6, TRIM67

Weak evidence from HITS-CLIP, PMID 23313552 (4):
- CBX2 (chromobox 2)
- CPEB4 (cytoplasmic polyadenylation element binding protein 4)
- GDPD5 (glycerophosphodiester phosphodiesterase domain containing 5)
- REL (REL proto-oncogene, NF-kB subunit)

Weak evidence from HITS-CLIP, PMID 23824327 (17):
- ARAP1 (ArfGAP with RhoGAP domain, ankyrin repeat and PH domain 1)
- ATP2A2 (ATPase sarcoplasmic/endoplasmic reticulum Ca2+ transporting 2)
- BIVM (basic, immunoglobulin-like variable motif containing)
- COG6 (component of oligomeric golgi complex 6)
- DAB2 (DAB adaptor protein 2)
- DUSP4 (dual specificity phosphatase 4)
- ESR1 (estrogen receptor 1)
- FBXO47 (F-box protein 47)
- GK5 (glycerol kinase 5)
- GPR45 (G protein-coupled receptor 45)
- LHFPL2 (LHFPL tetraspan subfamily member 2)
- NRIP3 (nuclear receptor interacting protein 3)
- PHLDA3 (pleckstrin homology like domain family A member 3)
- PRDM1 (PR/SET domain 1)
- ZNF285 (zinc finger protein 285)
- ZNF551 (zinc finger protein 551)
- ZNF566 (zinc finger protein 566)

Weak evidence from HITS-CLIP, PMID 27418678 (1):
NXPE3

Weak evidence from PAR-CLIP, PMID 20371350 (6):
- ATXN1 (ataxin 1)
- LRRC58 (leucine rich repeat containing 58)
- LSM4 (LSM4 homolog, U6 small nuclear RNA and mRNA degradation associated)
- MTFR1L (mitochondrial fission regulator 1 like)
- NUCLEOLIN (nucleolin multifunctional protein)
- RAB8A (RAB8A, member RAS oncogene family)

Weak evidence from PAR-CLIP, PMID 21572407 (4):
CMPK1, KIF3B, MARCHF9, MRPL18

Weak evidence from PAR-CLIP, PMID 22012620 (6):
- HPR (haptoglobin-related protein)
- ADCY7 (adenylate cyclase 7)
- KCTD10 (potassium channel tetramerization domain containing 10)
- OCIAD1 (OCIA domain containing 1)
- CYP2C19 (cytochrome P450 family 2 subfamily C member 19)
- KY (kyphoscoliosis peptidase)

Weak evidence from PAR-CLIP, PMID 22291592 (1):
ANG

Weak evidence from PAR-CLIP, PMID 23446348 (5):
POLR3G, XKR7, ANKRD33B, MAP3K20, ZNF354B

Weak evidence from PAR-CLIP, PMID 23592263 (1):
NUFIP2

Weak evidence from PAR-CLIP, PMID 26701625 (3):
COX6C, PEA15, CDK16

Weak evidence from PAR-CLIP, PMID 27292025 (2):
UHMK1 PAPLN
